Arecatannin B1
KEGG compound C17892

## Properties
* Formula: C45H38O18
* Exact mass: 866.2058
* Mol weight: 866.77

## Cross-references
* PubChem: 163311885
* KNApSAcK: C00009089
